A glycan

[Properties]
- Mass: 707.6
- Composition: (Gal)2 (GalNAc)1 (Glc)1

This glycan is globotetraose.
KEGG glycan G02369
Also called: (Gal)2 (GalNAc)1 (Glc)1

[Cross-references]
- CCSD
- :
- 2513
- 11107
- 11278
- 13982
- 14947
- 14948
- 15182
- 15817
- 15859
- 15919
- 16258
- 16386
- 17753
- 18217
- 18260
- 18669
- 23425
- 26343
- 26345
- 28269
- 30370
- 31090
- 31989
- 40393
- 47836
- GlyTouCan:
- G24499XE
- JCGGDB:
- JCGG-STR030203
